Association of Luteinizing hormone receptor (LHR) mRNA with its binding protein leads to decapping and degradation of the mRNA in the p bodies
Association of Luteinizing hormone receptor (LHR) mRNA with its binding protein leads to decapping and degradation of the mRNA in the p bodies. Bindu Menon, et al. Biochim Biophys Acta. ;1833(5):1173-1179. PMC3613856, F7

LH signaling through its receptor activates cAMP/PKA followed by the ERK pathway, leading to increased levels of LRBP. LRBP binds to the coding region of LHR mRNA in the ribosomes, to form an untranslatable ribonucleoprotein complex. LRBP also associates with the p body components such as DCP1A and rck/p54 resulting in the p body localization of LRBP-LHR mRNP complex. This is accompanied by the dissociation of eIF4E from the cap structure. In the next step, LHR mRNA undergoes decapping in the p bodies initiated by the enzyme DCP2. This leads to the 5’-3’ exonuclease (XRN1) mediated degradation of LHR mRNA, in the final step.

Possible Homo sapiens genes, matched automatically to the figure's text: EIF4E, DCP1A, DCP2
